IK: pathway-derived functional interactions
Reactome functional interaction network. Organism: Homo sapiens.

- IK acts on [catalysis, same complex, shared input] ACIN1, BUD13, MFAP1, PNN, PRPF38A, RBMX2, RNPS1, SAP18, SNIP1, UBL5, WBP4, ZMAT2.
- IK acts on [catalysis, shared input] AQR, BCAS2, BUD31, CCDC12, CDC5L, CRNKL1, CTNNBL1, CWC15, CWC22, CWC27, DHX16, EIF4A3, GPKOW, HSPA8, ISY1, PLRG1, PPIE, PPIL1, PPIL2, PPIL3, PRCC, PRPF19, RBM22, RNF113A, SNW1, XAB2, ZNF830.
- IK acts on and is acted on by [catalysis, same complex, shared input] PQBP1, WBP11.
- IK is functionally linked, without direction, to [same complex, shared input] ALYREF, CDC40, CHERP, DDX23, DDX39B, DDX42, DDX46, DDX5, DHX15, DHX9, EFTUD2, FUS, GTF2F1, GTF2F2, HNRNPA1, HNRNPA2B1, HNRNPA3, HNRNPC, HNRNPD, HNRNPF, HNRNPH1, HNRNPH2, HNRNPK, HNRNPL, HNRNPM, HNRNPR, HNRNPU, LSM2, LSM3, LSM4, LSM5, LSM6, LSM7, LSM8, MTREX, NCBP1, NCBP2, PCBP1, PCBP2, PHF5A, POLR2A, POLR2B, POLR2C, POLR2D, POLR2E, POLR2F, POLR2G, POLR2H, POLR2I, POLR2J, POLR2K, POLR2L, PPIH, PRP4K, PRPF3, PRPF31, PRPF4, PRPF40A, PRPF6, PRPF8, PTBP1, PUF60, RBM10, RBM17, RBM25, RBM39, RBM42, RBM5, RBMX, SART1, SF3A1, SF3A2, SF3A3, SF3B1, SF3B2, SF3B3, SF3B4, SF3B5, SF3B6, SMNDC1, SMU1, SNRNP200, SNRNP27, SNRNP40, SNRNP70, SNRPA, SNRPA1, SNRPB, SNRPB2, SNRPC, SNRPD1, SNRPD2, SNRPD3, SNRPE, SNRPF, SNRPG, SNRPN, SNU13, SRRM1, SRRM2, SRRT, SRSF1, SRSF10, SRSF11, SRSF12, SRSF2, SRSF3, SRSF4, SRSF5, SRSF6, SRSF7, SRSF8, SRSF9, TCERG1, TRA2B, TXNL4A, U2AF1, U2AF1L4, U2AF2, U2SURP, USP39, YBX1.
- IK is functionally linked, without direction, to [shared input] CCAR1, DNAJC8, HTATSF1, PPP1R8, SUGP1.